Regulon: MqsA regulon
Species: Escherichia coli K-12 MG1655
Database: RegulonDB 14.5
Description: The antitoxin MqsA belongs to the toxin-antitoxin system MqsR-MqsA, which controls biofilm formation and triggers programmed cell death in E. coli . mqsR is cotranscribed with the downstream gene mqsA, and their respective open reading frames are separated by 1 bp. Contrary to what was reported by Yamaguchi et al. , Fraikin et al. reported that MqsA does not regulate biofilm formation and is not a response to stress . Single-cell quantitative measurements show the existence of two cell populations with high or low levels of the MqsA antitoxin that respond differently to environmental stresses []. The toxin MqsR functions as an mRNA interferase, that is, it possesses endoribonuclease activity and cleaves mRNA at the specific sequence GCU, 5' or 3' of the G. Elevated levels of free MqsR result in programmed cell death due to the degradation of mRNA and concomitant inhibition of protein synthesis . The antitoxin MqsA has two functions.
Encoded by: mqsA
Also called: MqsA; YgiT; antitoxin of the MqsRA toxin-antitoxin system
Active forms: MqsA
Regulator type: transcription factor
Targets: 13 genes (0 activated, 13 repressed, 0 both)
Site symmetry: inverted-repeat
Sequences: binding site in capitals, flanks in lower case

Regulated transcription units and genes:
- cspD (promoter cspDp, sigma70): cspD, DNA replication inhibitor CspD
    repressor, site tgatagataaCTATCATCTATCGTTGGCatcagcgaca at -132.5 from the transcription start; strong evidence (binding of purified proteins; gene expression analysis). PMID 20105222
    repressor, site aagcatggaaAAGGGTACTGTTAAGTGGttcaacaatg at 101.5 from the transcription start; strong evidence (binding of purified proteins; gene expression analysis). PMID 20105222
- mqsRA (promoter mqsRp1, sigma70): mqsR, mRNA interferase toxin MqsR; mqsA, antitoxin of the MqsRA TA system / DNA-binding transcriptional repressor MqsA
    repressor, site ttgctgtaatTAACCTTTTAGGTTAtaactaaagt at 74.0 from the transcription start; strong evidence (a person inferred or reviewed a computer inference of sequence function based on similarity to a consensus sequence.; inferred by a human based on computational evidence; binding of purified proteins; gene expression analysis; high-throughput dna affinity purification (dap) sequencing). PMID 19690171, 31848281, 34824476
    repressor, site tacatctaacTAACCTTTTAGGTGCtttttcattg at 42.0 from the transcription start; strong evidence (a person inferred or reviewed a computer inference of sequence function based on similarity to a consensus sequence.; inferred by a human based on computational evidence; binding of purified proteins; gene expression analysis; high-throughput dna affinity purification (dap) sequencing). PMID 19690171, 31848281, 34824476
- rpoS (promoter rpoSp, sigma70): rpoS, RNA polymerase sigma factor RpoS
    repressor, site aacgttggtcAGACCTTGCAGGTGGgtaatgcttc at -147.0 from the transcription start; confirmed evidence (inferred by a human based on computational evidence; binding of purified proteins; site mutation; gene expression analysis). PMID 21516113
- csgDEFG (promoter csgDp1, sigma70): csgD, DNA-binding transcriptional dual regulator CsgD; csgE, curli assembly component CsgE; csgF, curli assembly component CsgF; csgG, curli secretion channel
    repressor, site aacttaataaAACCTTAAGGTTAacattttaat at -83.5 from the transcription start; strong evidence (a person inferred or reviewed a computer inference of sequence function based on similarity to a consensus sequence.; binding of purified proteins; gene expression analysis). PMID 24212724
- csgDEFG (promoter csgDp3, sigma38): csgD, DNA-binding transcriptional dual regulator CsgD; csgE, curli assembly component CsgE; csgF, curli assembly component CsgF; csgG, curli secretion channel
    repressor, site aacttaataaAACCTTAAGGTTAacattttaat at -83.5 from the transcription start; strong evidence (a person inferred or reviewed a computer inference of sequence function based on similarity to a consensus sequence.; binding of purified proteins; gene expression analysis). PMID 24212724
- lfgABCDE: lfgA, CP4-57 prophage; putative antirestriction protein; lfgB, CP4-57 prophage protease; ypjJ, CP4-57 prophage; DUF987 domain-containing protein YpjJ; yfjZ, CP4-57 prophage; putative antitoxin of the YpjF-YfjZ toxin-antitoxin system; ypjF, CP4-57 prophage; toxin of the YpjF-YfjZ toxin-antitoxin system
    repressor; weak evidence (inferred from genetic interaction). PMID 38206055
